Text mining of the figure suggests these Homo sapiens genes: IL6, STAT3, CTNNB1, CCND1, MMP7
Text mining of the figure suggests these Mus musculus genes: Il6, Stat3, Ctnnb1, Myc, Ccnd1, Mmp7

Caption: The working model of STAT3 and AvrA interaction in chronic intestinal Salmonella infected in colon cancer. Salmonella effector AvrA is secreted through the Salmonella Type Three Secretion System and persistently upregulates the STAT-3 signaling pathway. Several STAT3 target genes were upregulated by Salmonella expressing AvrA. β-catenin–STAT3 may co-regulate one another in a positive feedback loop, thus promoting proliferation and intestinal tumorigenesis.
Paper: Salmonella Protein AvrA Activates the STAT3 Signaling Pathway in Colon Cancer. Rong Lu, et al. Neoplasia. 2016 May;18(5):307-316. PMC4887618, F5
Pathway figure: The working model of STAT3 and AvrA interaction in chronic intestinal Salmonella infected in colon cancer
